Ortholog: THAP domain-containing protein 7
KEGG ortholog K23208
Symbol: THAP7

Functional classification
  KEGG Orthology (KO) > Brite Hierarchies > Protein families: genetic information processing > Transcription factors
  KEGG Orthology (KO) > Brite Hierarchies > Protein families: genetic information processing > Chromosome and associated proteins
  Transcription factors > Eukaryotic type > Zinc finger > Cys2CysHis zinc factors
  Chromosome and associated proteins > Eukaryotic type > Gene silencing > Transposable elements

Genes in model organisms
  Homo sapiens (human): THAP7
  Mus musculus (house mouse): Thap7
  Rattus norvegicus (rat): Thap7
  Danio rerio (zebrafish): thap7

References
  Macfarlan T et al. Human THAP7 is a chromatin-associated, histone tail-binding protein that represses transcription via recruitment of HDAC3 and nuclear hormone receptor corepressor. J Biol Chem 280:7346-58 (2005) PMID:15561719
